MNXR131203: 1-acylglycerophosphocholine O-acyltransferase

Reaction: 1-Acyl-sn-glycero-3-phosphoethanolamine + (9Z)-octadecenoyl-CoA = 1-Acyl-2-oleoyl-sn-glycero-3-phosphoethanolamine + CoA
Not balanced or not checked.
EC numbers: 2.3.1.23 (1-acylglycerophosphocholine O-acyltransferase)

The same reaction in each source database:
- SABIO-RK 12295: Oleoyl-CoA + 1-Acyl-sn-glycero-3-phosphoethanolamine = Coenzyme A + 1-Acyl-2-oleoyl-sn-glycero-3-phosphoethanolamine
